Pathway figure: Graphical representation of the regulation and functions of L1CAM‐AS1‐RAN axis in antitumor immunity of HCC
Paper: H3K36me3‐Guided m6A Modification of Oncogenic L1CAM‐AS1 Drives Macrophage Polarization and Immunotherapy Resistance in Hepatocellular Carcinoma. Teng Wang, et al. Adv Sci (Weinh). 2025 Sep;12(33). PMC13001626, F7
Candidate Homo sapiens genes, from OCR of the figure and alias matching: L1CAM-AS1, SETD2, RAN, METTL14, CCL2, RELA, CCR2, CCR5, OSTM1, CCL5
Candidate Mus musculus genes, from OCR of the figure and alias matching: Setd2, Ran, Mettl14, Ccl2, Rela, Ccr2, Ccr5, Ostm1, Ccl5

Caption: Graphical representation of the regulation and functions of L1CAM‐AS1‐RAN axis in antitumor immunity of HCC. Oncogenic L1CAM‐AS1 is a novel H3K36me3‐guided, m6A‐modified lncRNA in HCC. L1CAM‐AS1 stabilizes RAN protein, activates the NF‐κB signaling and up‐regulates expression of CCL2 via promoting nuclear import of transcription factor RELA (p65). L1CAM‐AS1‐induced CCL2 release by HCC cells promoted M2 polarization of macrophages, which suppressed antitumor responses. Meanwhile, immunosuppressive M2 TAMs‐secreted CCL5 enhanced RELA nuclear import and activated the NF‐κB proinflammatory pathway in HCC cells. Inhibition of the L1CAM‐AS1‐RAN axis promoted the anticancer efficacy of PD‐1 blockade via TAM reprogramming in mouse HCC models
